MYB56 regulon
Arabidopsis thaliana, AGRIS AtRegNet

Regulator gene: AT5G17800, myb domain protein 56

Targets (3):
- C4H (AT2G30490), cinnamate-4-hydroxylase: direct, Taylor-Teeples et al. 2014, PMID 25533953
- GLP10 (AT3G62020), germin-like protein 10: direct, Taylor-Teeples et al. 2014, PMID 25533953
- AT4G28370, RING/U-box superfamily protein: direct, Taylor-Teeples et al. 2014, PMID 25533953
